A lipid-related gene of Homo sapiens (LIPID MAPS Proteome Database).

EC Number: 1.1.1.141
Summary: This gene encodes a member of the short-chain nonmetalloenzyme alcohol dehydrogenase protein family. The encoded enzyme is responsible for the metabolism of prostaglandins, which function in a variety of physiologic and cellular processes such as inflammation. Mutations in this gene result in primary autosomal recessive hypertrophic osteoarthropathy and cranioosteoarthropathy. Multiple transcript variants encoding different isoforms have been found for this gene. [provided by RefSeq, Mar 2009]
Biophysicochemical Properties: Kinetic parameters: KM=3.4 uM for prostaglandin E2 ; KM=38 uM for NAD ;
Catalytic Activity: (5Z,13E,15S)-11-alpha,15-dihydroxy-9-oxoprost- 5,13-dienoate + NAD(+) = (5Z,13E)-11-alpha-hydroxy-9,15- dioxoprost-5,13-dienoate + NADH.
Disease: Cranioosteoarthropathy (COA) [MIM
Disease: Hypertrophic osteoarthropathy, primary, autosomal recessive, 1 (PHOAR1) [MIM
Disease: Isolated congenital nail clubbing (ICNC) [MIM
Function: Prostaglandin inactivation. Contributes to the regulation of events that are under the control of prostaglandin levels. Catalyzes the NAD-dependent dehydrogenation of lipoxin A4 to form 15-oxo-lipoxin A4. Inhibits in vivo proliferation of colon cancer cells. {ECO
Induction: Down-regulated by cortisol, dexamethasone and betamethasone. Down-regulated in colon cancer. Up-regulated by TGFB1.
Similarity: Belongs to the short-chain dehydrogenases/reductases (SDR) family.
Subcellular Location: Cytoplasm.
Subunit: Homodimer.
Tissue Specificity: Detected in colon epithelium (at protein level).
KEGG pathways: Transcriptional misregulation in cancer
Reactome pathways: Synthesis of Lipoxins (LX); Synthesis of Prostaglandins (PG) and Thromboxanes (TX)
GO function: 15-hydroxyprostaglandin dehydrogenase (NAD+) activity (IDA); catalytic activity (IDA); NAD binding (IDA); NAD+ binding (IDA); prostaglandin E receptor activity (IDA); protein homodimerization activity (TAS)
GO process: arachidonic acid metabolic process (TAS); cyclooxygenase pathway (TAS); ductus arteriosus closure (ISS); female pregnancy (IDA); lipoxin metabolic process (TAS); lipoxygenase pathway (TAS); negative regulation of cell cycle (IDA); ovulation (ISS); parturition (IDA); prostaglandin metabolic process (IDA); small molecule metabolic process (TAS); thrombin receptor signaling pathway (ISS); transforming growth factor beta receptor signaling pathway (IDA)
GO component: basolateral plasma membrane (IEA); cytosol (NAS); extracellular vesicular exosome (IDA)
Domains: Glucose/ribitol dehydrogenase; NAD(P)-binding domain; Short-chain dehydrogenase/reductase SDR; Short-chain dehydrogenase/reductase, conserved site

Name of this entry: HPGD, hydroxyprostaglandin dehydrogenase 15-(NAD) (Homo sapiens).